Metabolic versatility of urea decomposition
Defining the Environmental Adaptations of Genus Devosia: Insights into its Expansive Short Peptide Transport System and Positively Selected Genes. Chandni Talwar, et al. Sci Rep. 2020;10:1151. PMC6981132, F8

Metabolic versatility of urea decomposition. (A) The two different metabolic routes of decomposition of urea catalyzed by different enzymes namely urease and urea carboxylase. (B) A phylogram based on the genes involved in the urease pathway and their organization into operons within genomes. The phylogenetic clades are shown with the colored boxes in front of each genome name in the tree.
